Organism: Homo sapiens
Source: UniProt family, family

Members (3):
- KHDRBS1, KHDRBS2, KHDRBS3

Category: KHDRBS